# YWHAQ
Organism: Homo sapiens
Identifier: P27348
Protein name: 14-3-3 protein theta

Regulation collected from pathway and interaction resources:
AKT1 (RAC-alpha serine/threonine-protein kinase) activates YWHAQ [ACSN, Wang; PMID 10722653, 10949026, 11715018, 11756412, 11923280, 15169778, 15808505, 16697215, 17052453, 17680028, 18372248, 18570873, 18636226, 20138985, 20214616, 20398329, 20832730, 9812896]
RAF1 (RAF proto-oncogene serine/threonine-protein kinase) activates YWHAQ [HINT, InnateDB, IntAct, LMPID, SPIKE, Wang; PMID 10757792, 14688280, 16041367, 17353931, 25852190, 32707033, 33961781, 35271311, 36931259, 37045861, 7479742, 7760835, 8663231, 11697890, 20679480, 8601312, 17145710]
YWHAE (14-3-3 protein epsilon) activates YWHAQ [ACSN, DIP, HINT, InnateDB, IntAct, Lit-BM-17, SPIKE, Wang; PMID 12426317, 12657644, 15071501, 17085597, 33961781, 35271311, 36931259, 21827211, 20936779, 21988832, 17979178, 20618440]
CSNK1A1 (Casein kinase I isoform alpha) inhibits (majority of sources) or activates YWHAQ [HPRD, HPRD-phos, Kinexus, PhosphoPoint, PhosphoSite, SIGNOR, SPIKE, Wang, iPTMnet, phosphoELM; PMID 18669648, 18691976, 19415658, 19664995, 20068231, 9360956, 16045749, 17081983, 98030561, 28695147, 19860830]
BCR (Breakpoint cluster region protein) activates YWHAQ [HPRD, HPRD-phos, Kinexus, PhosphoPoint, PhosphoSite, SIGNOR, Wang, iPTMnet, phosphoELM; PMID 18669648, 18691976, 19415658, 19664995, 20068231, 9360956, 16045749, 17081983, 98030561]
YWHAG (14-3-3 protein gamma) activates YWHAQ [ACSN, DIP, HINT, HPRD, InnateDB, IntAct, Wang; PMID 12426317, 12657644, 15071501, 17085597, 15324660, 33961781, 35271311, 36931259, 21827211]
YWHAZ (14-3-3 protein zeta/delta) activates YWHAQ [ACSN, HINT, InnateDB, Wang; PMID 12426317, 12657644, 15071501, 26496610, 33961781, 35271311, 36931259, 21827211]
BRAF (Serine/threonine-protein kinase B-raf) activates YWHAQ [HINT, HPRD, IntAct, PhosphoPoint, SPIKE, Wang; PMID 15324660, 17353931, 32707033, 33961781, 8668348, 35512704, 16713569]
YWHAB (14-3-3 protein beta/alpha) activates YWHAQ [ACSN, DIP, HINT, IntAct, Wang; PMID 12426317, 12657644, 15071501, 17085597, 24255178, 33961781, 35271311]
YWHAH (14-3-3 protein eta) activates YWHAQ [ACSN, HINT, InnateDB, Wang; PMID 12426317, 12657644, 15071501, 26496610, 33961781, 35271311, 21827211]
CSNK1E (Casein kinase I isoform epsilon) activates YWHAQ [NetworKIN, PhosphoPoint, PhosphoSite, Wang; PMID 16045749, 17081983, 17570479, 9360956, 98030561]
MAP3K3 (Mitogen-activated protein kinase kinase kinase 3) acts on YWHAQ [CancerCellMap, HINT, HPRD, InnateDB, IntAct, NetPath, PhosphoPoint, SPIKE, Wang; PMID 14743216, 33961781, 36931259, 18308725, 17145710]
CSNK1A1L (Casein kinase I isoform alpha-like) acts on YWHAQ [PhosphoPoint, PhosphoSite; PMID 16045749, 17081983, 9360956, 98030561]
CSNK1D (Casein kinase I isoform delta) activates YWHAQ [PhosphoPoint, PhosphoSite, Wang; PMID 16045749, 17081983, 9360956, 98030561]
CSNK1G1 (Casein kinase I isoform gamma-1) activates YWHAQ [PhosphoPoint, PhosphoSite, Wang; PMID 16045749, 17081983, 9360956, 98030561]
CSNK1G2 (Casein kinase I isoform gamma-2) activates YWHAQ [HPRD, PhosphoPoint, PhosphoSite, Wang, phosphoELM; PMID 16045749, 17081983, 9360956, 98030561]
CSNK1G3 (Casein kinase I isoform gamma-3) activates YWHAQ [PhosphoPoint, PhosphoSite, Wang; PMID 16045749, 17081983, 9360956, 98030561]
MAP3K5 (Mitogen-activated protein kinase kinase kinase 5) acts on YWHAQ [HINT, HPRD, InnateDB, Lit-BM-17, PhosphoPoint, SPIKE; PMID 15023544, 17389591, 19880523, 17145710]
SFN (14-3-3 protein sigma) activates YWHAQ [ACSN, InnateDB, Wang; PMID 12426317, 12657644, 15071501, 21827211]
MST1R (Macrophage-stimulating protein receptor) activates YWHAQ [CancerCellMap, HPRD, Lit-BM-17, NetPath, PhosphoPoint, SignaLink3, Wang; PMID 12919677, 14505491, 23331499]
MTOR (Serine/threonine-protein kinase mTOR) acts on YWHAQ [HINT, HPRD, InnateDB, MPPI, PhosphoPoint; PMID 10664457, 15161933, 35271311]
PDPK1 (3-phosphoinositide-dependent protein kinase 1) acts on YWHAQ [BioGRID, DOMINO, HPRD, PhosphoPoint, SPIKE; PMID 19010391, 12177059, 16713569]
PRKD1 (Serine/threonine-protein kinase D1) acts on YWHAQ [HINT, HPRD, PhosphoPoint, SPIKE; PMID 10092600, 10831594, 16713569]
CSNK2A1 (Casein kinase II subunit alpha) inhibits YWHAQ [HPRD, PhosphoSite, SIGNOR, iPTMnet; PMID 14675149, 25862939]
E2F1 (Transcription factor E2F1) activates YWHAQ [ACSN, Lit-BM-17; PMID 10688648, 15494392]
FGR (Tyrosine-protein kinase Fgr) acts on YWHAQ [HPRD, PhosphoPoint, SPIKE; PMID 10066823, 16713569]
ADRB2 (Beta-2 adrenergic receptor) acts on YWHAQ [Cellinker; PMID 25402006]
AGTR1 (Type-1 angiotensin II receptor) acts on YWHAQ [Cellinker; PMID 25402006]
CDK11B (Cyclin-dependent kinase 11B) acts on YWHAQ [HPRD, PhosphoPoint; PMID 15883043]
Signalling regulators without a cited paper, each acts on YWHAQ: ATM [SPIKE]; TTBK1, TTBK2, VRK1, VRK2, VRK3 [HPRD, PhosphoSite, phosphoELM]
Signalling regulators without a cited paper, each activates YWHAQ: CTNNA1 [KEGG]; HRAS, KRAS, KSR1, NRAS, PAK1, PPP2CA, PPP2R1A, PPP2R2A, PRKCA, TP63 [Wang]
Signalling regulators without a cited paper, each inhibits YWHAQ: MAPK1, MAPK3, PIN1, PPP2R2B [Wang]
AR (Androgen receptor) regulates transcription of YWHAQ [HTRIdb; PMID 20610535]
ESR1 (Estrogen receptor) induces transcription of YWHAQ [PAZAR, TRRUST, DoRothEA confidence A; PMID 22329840]
FOXP3 (Forkhead box protein P3) regulates transcription of YWHAQ [HTRIdb; PMID 20554955]
PGR (Progesterone receptor) induces transcription of YWHAQ [TRRUST, DoRothEA confidence D; PMID 22329840]
Phosphorylation at Ser232 by CSNK1A1 [HPRD, KEA, PhosphoSite, SIGNOR, phosphoELM; PMID 18669648, 18691976, 19415658, 19664995, 20068231, 9360956, 16045749, 17081983, 98030561]; BCR [HPRD, KEA, PhosphoSite, SIGNOR, phosphoELM; PMID 18669648, 18691976, 19415658, 19664995, 20068231, 9360956, 16045749, 17081983, 98030561]; CSNK1E [KEA; PMID 16045749, 17081983, 17570479, 9360956, 98030561]; CSNK1G2 [HPRD, KEA, PhosphoSite, phosphoELM; PMID 16045749, 17081983, 9360956, 98030561]; CSNK1A1L [KEA; PMID 16045749, 17081983, 9360956, 98030561]; CSNK1D [KEA; PMID 16045749, 17081983, 9360956, 98030561]; CSNK1G1 [KEA; PMID 16045749, 17081983, 9360956, 98030561]; CSNK1G3 [KEA; PMID 16045749, 17081983, 9360956, 98030561]; CSNK2A1 [PhosphoSite, SIGNOR; PMID 25862939]; TTBK2 [HPRD, PhosphoSite, phosphoELM]; TTBK1 [HPRD, PhosphoSite, phosphoELM]; VRK1 [HPRD, PhosphoSite, phosphoELM]; VRK2 [HPRD, PhosphoSite, phosphoELM]; VRK3 [HPRD, PhosphoSite, phosphoELM]
Binding partners, no direction known: ADAM22 [LMPID, Lit-BM-17; PMID 16868027]; CBL [BioGRID, HINT, HPRD, IntAct, NetPath, SPIKE, Wang; PMID 11024037, 15094368, 11697890, 36931259, 8663231, 9092538, 16713569]; CDC25A [BioGRID, HINT; PMID 15161933, 14559997, 19289404, 28330616]; CDC25B [HINT, HPRD, KEGG, SPIKE, Wang; PMID 10713667, 15629715, 26496610, 33961781, 16713569]; CDK14 [HINT, HPRD, IntAct, Lit-BM-17, SPIKE; PMID 16775625, 36931259, 17145710]; CRTC2 [HINT, SPIKE; PMID 33961781, 35271311, 36931259, 17353931]; DENND4A [HINT, IntAct, SPIKE; PMID 17353931, 33961781, 35271311, 36931259, 17145710]; EDC3 [HINT, IntAct, SPIKE; PMID 17353931, 33961781, 17145710]; EGFR [HINT, IntAct, Lit-BM-17, SPIKE; PMID 15657067, 20029029, 24658140, 25402006, 31980649, 24189400, 17145710]; EIF4A3 [HPRD, SPIKE; PMID 15324660]; EML3 [HINT, IntAct, SPIKE; PMID 17353931, 33961781]; EPB41L2 [HINT, IntAct, SPIKE; PMID 17353931, 36931259, 17145710]; EPB41L3 [HINT, HPRD, IntAct, SPIKE; PMID 16368544, 17353931, 24366813, 33961781, 36931259, 17145710]; EXO1 [HINT, Lit-BM-17; PMID 22222486, 35271311]; FSHR [HINT, HPRD, IntAct, Lit-BM-17, NetPath, SPIKE; PMID 15196694, 20600589, 16713569]; HAX1 [HPRD, MPPI, SPIKE; PMID 9058808, 16713569]; HDAC4 [BioGRID, HINT, IntAct, Lit-BM-17; PMID 11470791, 15161933, 15964851, 18045992, 22649097, 23752268, 33961781, 17470459, 22466704, 23393134, 23444366]; HDAC5 [BioGRID, Cui2007, HINT, Lit-BM-17, Wang; PMID 20716686, 15367659, 23752268, 33961781, 23393134]; HDAC7 [HINT, HPRD, Lit-BM-17; PMID 15161933, 16956611, 23752268, 33961781, 16980613, 17369396]; HDAC9 [Cui2007, Wang]; HSPA1A [DOMINO, HPRD; PMID 15324660]; HSPA1B [DOMINO, SPIKE; PMID 15324660]; HSPA8 [HPRD, InnateDB, SPIKE; PMID 15324660, 21827211]; IRS2 [HINT, IntAct, SPIKE; PMID 15161933, 17353931, 33961781, 36931259, 17145710]; ITGB4 [CancerCellMap, HPRD, NetPath, Wang; PMID 12919677]; ITPRID2 [HINT, IntAct; PMID 33961781, 21988832]; KANK1 [HINT, IntAct; PMID 18458160, 19559006]; KIAA0930 [HINT, IntAct, SPIKE; PMID 17353931, 33961781, 36931259, 17145710]; KIF1C [HINT, IntAct; PMID 33961781, 36931259, 21988832]; KIF23 [HINT, IntAct, SPIKE; PMID 15161933, 17353931, 33961781, 35271311, 36931259, 17145710]
Binding partners, no direction known: KIF5B [HINT, HPRD, IntAct, SPIKE; PMID 15324660, 17353931, 33961781, 35271311, 17145710]; KIF5C [HINT, IntAct, SPIKE; PMID 17353931, 33961781, 17145710]; KLC2 [DOMINO, HINT, HPRD, IntAct, SPIKE; PMID 15324660, 17353931, 33961781, 35271311, 36931259, 17145710]; KLC4 [HINT, IntAct, SPIKE; PMID 17353931, 33961781, 35271311, 36931259, 17145710]; KRT1 [DOMINO, HPRD, SPIKE; PMID 15324660]; KRT18 [BioGRID, HINT, Lit-BM-17; PMID 9524113, 10954706, 36931259, 20618440]; KRT9 [DOMINO, HPRD, SPIKE; PMID 15324660]; LARP1 [DOMINO, HINT, HPRD, IntAct, SPIKE; PMID 15324660, 17353931, 35271311, 36931259, 17145710]; LRRK2 [HINT, IntAct, Lit-BM-17; PMID 20642453, 23075850, 24351927, 22612223, 24947832]; LYST [HPRD, SPIKE; PMID 11984006, 16713569]; MAGOH [HINT, HPRD, SPIKE; PMID 15324660, 17353931, 17145710]; MARK2 [BioGRID, HINT, Lit-BM-17, SPIKE; PMID 19553522, 15161933, 19011111, 32707033, 33961781, 35271311, 36931259, 17353931]; MARK3 [HINT, IntAct, SPIKE; PMID 15161933, 17353931, 32707033, 33961781, 35271311, 36931259, 17145710]; MDM4 [HPRD, LMPID; PMID 16511560, 16227609, 16943424]; MPRIP [DOMINO, HINT, IntAct, Lit-BM-17, SPIKE; PMID 15324660, 15161933, 17353931, 33961781, 35271311, 21988832]; MTNR1B [HINT, HPRD, SPIKE; PMID 17215244, 26514267, 17145710]; NFATC2 [HPRD, SPIKE; PMID 10611249, 16713569]; NFATC4 [HPRD, SPIKE; PMID 10611249, 16713569]; NIF3L1 [HPRD, SPIKE; PMID 15163635, 16713569]; PAK4 [HINT, IntAct, SPIKE; PMID 15161933, 17353931, 32707033, 33961781, 35271311, 36931259, 17145710]; PAK6 [HINT, SPIKE; PMID 17353931, 32707033, 17145710]; PANK2 [HINT, IntAct, SPIKE; PMID 17353931, 33961781, 36931259]; PFKFB2 [HINT, HPRD, SPIKE; PMID 12853467, 33961781, 35271311, 36931259, 16713569]; PI4KB [DOMINO, HINT, HPRD, IntAct, SPIKE; PMID 15324660, 16912074, 17353931, 33961781, 35271311, 36931259, 17145710]; PIK3CB [HPRD, SPIKE; PMID 7479742]; PPFIBP1 [HINT, IntAct, SPIKE; PMID 15161933, 17353931, 33961781, 35271311, 36931259, 17145710]; PRMT5 [HPRD, SPIKE; PMID 15324660]; RABEP1 [HINT, IntAct, SPIKE; PMID 17353931, 33961781, 17145710]; RAI14 [DOMINO, HINT, HPRD, IntAct, SPIKE; PMID 15324660, 17353931, 33961781, 35271311, 17145710]; SAMD4B [HINT, IntAct, SPIKE; PMID 15324660, 17353931, 33961781, 35271311, 36931259, 17145710]
Binding partners, no direction known: SH3BP2 [DOMINO, HPRD, IntAct, Lit-BM-17, SPIKE; PMID 12501243, 16713569]; SH3BP4 [HINT, IntAct, SPIKE; PMID 17353931, 33961781, 36931259, 17145710]; SLC8A1 [HPRD, LMPID; PMID 16679322]; SMAD9 [HPRD, SPIKE; PMID 15231748, 16713569]; SPIRE1 [HINT, IntAct, SPIKE; PMID 17353931, 33961781, 17145710]; SRSF3 [HPRD, SPIKE; PMID 15324660, 17145710, 17353931]; TERT [HPRD, Lit-BM-17, SPIKE; PMID 10835362, 16713569]; TSC1 [HPRD, SPIKE; PMID 12176984, 16713569]; TSC2 [HINT, HPRD, InnateDB, IntAct, SPIKE; PMID 12438239, 15161933, 17353931, 17470459, 33961781, 16713569]; TUBA3C [DOMINO, HPRD, SPIKE; PMID 15324660]; UBQLN4 [DOMINO, HPRD, SPIKE; PMID 16713569]; UCP2 [HPRD, SPIKE; PMID 10785390, 16713569]; UCP3 [HPRD, Lit-BM-17, SPIKE; PMID 10785390, 16713569]; USP8 [HINT, HPRD, IntAct, SPIKE; PMID 15161933, 15324660, 17353931, 33961781, 36931259, 17145710]; VIM [HINT, InnateDB; PMID 15161933, 36931259, 21827211]; WDR77 [DOMINO, HPRD, SPIKE; PMID 15324660]; WEE1 [HINT, InnateDB; PMID 15161933, 15964826, 36931259]; YAP1 [BioGRID, DOMINO, HINT, HPRD, IntAct, KEGG, LMPID, SPIKE; PMID 12535517, 15161933, 22863277, 24255178, 24366813, 33961781, 35271311, 17974916, 16713569]; YWHAQ [DIP, HINT, HPRD, NetPath; PMID 17085597, 30696821, 7603573, 8663231, 16931600]

Intercellular roles and location: adhesion, cell adhesion, intracellular, plasma membrane
NetPath pathways: Alpha6 Beta4 Integrin; Follicle-stimulating hormone (FSH); Interleukin-3 (IL-3); T Cell Receptor (TCR); Tumor necrosis factor (TNF) alpha
SignaLink pathways: Receptor tyrosine kinase